Pathway figure: Signaling pathways and mechanistic drivers of epithelial-mesenchymal transition (EMT) and endothelial-mesenchymal transition (EndMT) in age-related macular degeneration (AMD)
Paper: EMT and EndMT: Emerging Roles in Age-Related Macular Degeneration. Daisy Y. Shu, et al. Int J Mol Sci. 2020 Jun;21(12):4271. PMC7349630, Figure 2
Candidate Homo sapiens genes, from OCR of the figure and alias matching: CTNNB1, MTOR, CDH1, CDH5, VWF

Caption: Signaling pathways and mechanistic drivers of epithelial-mesenchymal transition (EMT) and endothelial-mesenchymal transition (EndMT) in age-related macular degeneration (AMD). Various extracellular cytokines and receptor tyrosine kinase (RTK) signaling pathways are involved in activating EMT of retinal pigment epithelial cells and EndMT of choroidal endothelial cells. TGFβ is the master regulator and activates both the canonical Smad signaling pathway and a host of non-canonical signaling pathways. The Wnt/β-catenin signaling pathway also plays a key role in both EMT and EndMT. Activation of EMT and EndMT results in the upregulation of various transcription factors (TFs) such as Snai1 and mesenchymal genes and the downregulation of epithelial or endothelial genes, respectively. This ultimately leads to myofibroblast transdifferentiation and excessive extracellular matrix deposition observed in subretinal fibrotic lesions in AMD.
